Pathway figure: Common Pathway Model
Paper: Does a Heritable Common Latent Factor Explain Body Mass Index, Percent Body Fat, and Waist Circumference Across Childhood?. Eva M. Bartsch, et al. Int J Obes (Lond). 2025 Oct;49(10). PMC12517261, F3

Caption: A = additive genetic effects; C = shared environmental effects; E = non-shared environmental effects; c = common; s = phenotype- specific. In this model, covariance is fully accounted for by a single common factor (i.e., child adiposity), decomposed into additive genetic (AC), shared environmental (CC), and nonshared environmental (EC) factors
